Research progress on the mechanism of curcumin anti-oxidative stress based on signaling pathway
Research progress on the mechanism of curcumin anti-oxidative stress based on signaling pathway. Jie Cui, et al. Front Pharmacol. 2025;16(NA). PMC12009910, F4

NADPH oxidase signaling pathway: curcumin can enhance PPAR-γ activity to inhibit hypoxia-induced NF-κB nuclear translocation, or promote SIRT1 expression to reduce Rac1 binding potential to p67phox, thereby blocking this signaling pathway

Candidate Homo sapiens genes, from OCR of the figure and alias matching: AKT1, RAC1, RAC2, RAC3, RHOG, MTG1, CYBA, CYBB, NCF2, NCF4, NCF1, RELA, SYT1, GORASP1, WNK1, CD40, ARHGEF7, ASCC1, H3P40
